One subsystem of iECP_1309, a genome-scale metabolic model of Escherichia coli 536: 271 reactions and 6 genes (part 2 of 2).

reaction | equation | compartment | EC | gene rule | PMID
D-glycerate transport via diffusion (extracellular to periplasm) | (R)-Glycerate [extracellular space] <=> (R)-Glycerate [periplasm] | several | - | ECP_0270 or ECP_0940 or ECP_1402 or ECP_2258 | -
Guanosine transport via diffusion (extracellular to periplasm) | Guanosine [extracellular space] <=> Guanosine [periplasm] | several | - | ECP_0270 or ECP_0940 or ECP_1402 or ECP_2258 | -
Glutathione (ox) transport via diffusion (extracellular to periplasm) | Oxidized glutathione [extracellular space] <=> Oxidized glutathione [periplasm] | several | - | ECP_0270 or ECP_0940 or ECP_1402 or ECP_2258 | -
Glutathione transport via diffusion (extracellular to periplasm) | Reduced glutathione [extracellular space] <=> Reduced glutathione [periplasm] | several | - | ECP_0270 or ECP_0940 or ECP_1402 or ECP_2258 | -
Glycolate transport via diffusion (extracellular to periplasm) | Glycolate [extracellular space] <=> Glycolate [periplasm] | several | - | ECP_0270 or ECP_0940 or ECP_1402 or ECP_2258 | -
Glycerol transport via diffusion (extracellular to periplasm) | Glycerol [extracellular space] <=> Glycerol [periplasm] | several | - | ECP_0270 or ECP_0940 or ECP_1402 or ECP_2258 | -
GTP transport via diffusion (extracellular to periplasm) | GTP [extracellular space] <=> GTP [periplasm] | several | - | ECP_0270 or ECP_0940 or ECP_1402 or ECP_2258 | -
Glycine transport via diffusion (extracellular to periplasm) | Glycine [extracellular space] <=> Glycine [periplasm] | several | - | ECP_0270 or ECP_0940 or ECP_1402 or ECP_2258 | -
Hydrogen peroxide transport via diffusion (external) | Hydrogen peroxide [extracellular space] <=> Hydrogen peroxide [periplasm] | several | - | ECP_0270 or ECP_0940 or ECP_1402 or ECP_2258 | -
H2O transport via diffusion (extracellular to periplasm) | H2O [extracellular space] <=> H2O [periplasm] | several | - | ECP_0962 or ECP_2258 or ECP_0270 or ECP_1372 or ECP_1402 or ECP_0940 (can also be spontaneous) | -
GMP transport via diffusion (extracellular to periplasm) | GMP [extracellular space] <=> GMP [periplasm] | several | - | ECP_1402 or ECP_2258 or ECP_0270 or ECP_0940 | -
H2s transport via diffusion (extracellular to periplasm) | Hydrogen sulfide [extracellular space] <=> Hydrogen sulfide [periplasm] | several | - | ECP_0270 or ECP_0940 or ECP_1402 or ECP_2258 | -
Hydrogen transport via diffusion (extracellular to periplasm) | Hydrogen [extracellular space] <=> Hydrogen [periplasm] | several | - | ECP_0270 or ECP_0940 or ECP_1402 or ECP_2258 | -
3-hydroxycinnamic acid transport via diffusion (extracellular to periplasm) | 3-hydroxycinnamic acid [extracellular space] <=> 3-hydroxycinnamic acid [periplasm] | several | - | ECP_0270 or ECP_0940 or ECP_1402 or ECP_2258 | -
Iron (III) transport via diffusion (extracellular to periplasm) | Iron (Fe3+) [extracellular space] <=> Iron (Fe3+) [periplasm] | several | - | ECP_0270 or ECP_0940 or ECP_1402 or ECP_2258 | -
Mercury (Hg+2) transport via diffusion (extracellular to periplasm) | Mercury charged 2 [extracellular space] <=> Mercury charged 2 [periplasm] | several | - | ECP_0270 or ECP_0940 or ECP_1402 or ECP_2258 | -
L-idonate transport via diffusion (extracellular to periplasm) | L-Idonate [extracellular space] <=> L-Idonate [periplasm] | several | - | ECP_0270 or ECP_0940 or ECP_1402 or ECP_2258 | -
L-histidine transport via diffusion (extracellular to periplasm) | L-Histidine [extracellular space] <=> L-Histidine [periplasm] | several | - | ECP_0270 or ECP_0940 or ECP_1402 or ECP_2258 | -
L-isoleucine transport via diffusion (extracellular to periplasm) | L-Isoleucine [extracellular space] <=> L-Isoleucine [periplasm] | several | - | ECP_0270 or ECP_0940 or ECP_1402 or ECP_2258 | -
L-homoserine transport via diffusion (extracellular to periplasm) | L-Homoserine [extracellular space] <=> L-Homoserine [periplasm] | several | - | ECP_0270 or ECP_0940 or ECP_1402 or ECP_2258 | -
3-(3-hydroxyphenyl)propionate transport via diffusion (extracellular to periplasm) | 3-(3-hydroxy-phenyl)propionate [extracellular space] <=> 3-(3-hydroxy-phenyl)propionate [periplasm] | several | - | ECP_0940 or ECP_1402 or ECP_2258 or ECP_0270 | -
IMP transport via diffusion (extracellular to periplasm) | IMP [extracellular space] <=> IMP [periplasm] | several | - | ECP_0270 or ECP_0940 or ECP_1402 or ECP_2258 | -
Indole transport via diffusion (extracellular to periplasm) | Indole [extracellular space] <=> Indole [periplasm] | several | - | ECP_0270 or ECP_0940 or ECP_1402 or ECP_2258 | -
Inositol transport via diffusion (extracellular to periplasm) | Myo-Inositol [extracellular space] <=> Myo-Inositol [periplasm] | several | - | ECP_0270 or ECP_0940 or ECP_1402 or ECP_2258 | -
Hexanoate transport via diffusion (extracellular to periplasm) | Hexanoate (n-C6:0) [extracellular space] <=> Hexanoate (n-C6:0) [periplasm] | several | - | ECP_2258 or ECP_0270 or ECP_0940 or ECP_1402 | -
Isethionate transport via diffusion (extracellular to periplasm) | Isethionic acid [extracellular space] <=> Isethionic acid [periplasm] | several | - | ECP_0270 or ECP_0940 or ECP_1402 or ECP_2258 | -
Hypoxanthine transport via diffusion (extracellular to periplasm) | Hypoxanthine [extracellular space] <=> Hypoxanthine [periplasm] | several | - | ECP_0270 or ECP_0940 or ECP_1402 or ECP_2258 | -
Proton transport via diffusion (extracellular to periplasm) | H+ [extracellular space] <=> H+ [periplasm] | several | - | ECP_0940 or ECP_1402 or ECP_2258 or ECP_0270 | -
Potassium transport via diffusion (extracellular to periplasm) | Potassium [extracellular space] <=> Potassium [periplasm] | several | - | ECP_0270 or ECP_0940 or ECP_1402 or ECP_2258 | -
L-lactate transport via diffusion (extracellular to periplasm) | L-Lactate [extracellular space] <=> L-Lactate [periplasm] | several | - | ECP_0940 or ECP_1402 or ECP_2258 or ECP_0270 | -
L-alanyl-L-glutamate transport via diffusion (extracellular to periplasm) | L-alanine-L-glutamate [extracellular space] <=> L-alanine-L-glutamate [periplasm] | several | - | ECP_2258 or ECP_1402 or ECP_0270 or ECP_0940 | -
L-alanyl-D-glutamate transport via diffusion (extracellular to periplasm) | L-alanine-D-glutamate [extracellular space] <=> L-alanine-D-glutamate [periplasm] | several | - | ECP_2258 or ECP_1402 or ECP_0270 or ECP_0940 | -
Lactose transport via diffusion (extracellular to periplasm) | Lactose [extracellular space] <=> Lactose [periplasm] | several | - | ECP_0270 or ECP_0940 or ECP_1402 or ECP_2258 | -
L-leucine transport via diffusion (extracellular to periplasm) | L-Leucine [extracellular space] <=> L-Leucine [periplasm] | several | - | ECP_0270 or ECP_0940 or ECP_1402 or ECP_2258 | -
Lipoate transport via diffusion (extracellular to periplasm) | Lipoate [extracellular space] <=> Lipoate [periplasm] | several | - | ECP_1402 or ECP_2258 or ECP_0940 or ECP_0270 | -
Mannose 6-phosphate transport via diffusion (extracellular to periplasm) | D-Mannose 6-phosphate [extracellular space] <=> D-Mannose 6-phosphate [periplasm] | several | - | ECP_0270 or ECP_0940 or ECP_1402 or ECP_2258 | -
L-lysine transport via diffusion (extracellular to periplasm) | L-Lysine [extracellular space] <=> L-Lysine [periplasm] | several | - | ECP_0270 or ECP_0940 or ECP_1402 or ECP_2258 | -
L-Lyxose transport via diffusion (extracellular to periplasm) | L-Lyxose [extracellular space] <=> L-Lyxose [periplasm] | several | - | ECP_0270 or ECP_0940 or ECP_1402 or ECP_2258 | -
2-O-alpha-mannosyl-D-glycerate transport via diffusion (extracellular to periplasm) | 2(alpha-D-Mannosyl)-D-glycerate [extracellular space] <=> 2(alpha-D-Mannosyl)-D-glycerate [periplasm] | several | - | ECP_0270 or ECP_0940 or ECP_1402 or ECP_2258 | -
D-Malate transport via diffusion (extracellular to periplasm) | D-Malate [extracellular space] <=> D-Malate [periplasm] | several | - | ECP_2258 or ECP_1402 or ECP_0270 or ECP_0940 | -
D-mannose transport via diffusion (extracellular to periplasm) | D-Mannose [extracellular space] <=> D-Mannose [periplasm] | several | - | ECP_0270 or ECP_0940 or ECP_1402 or ECP_2258 | -
Minocycline transport via diffusion (extracellular to periplasm) | Minocycline [extracellular space] <=> Minocycline [periplasm] | several | - | ECP_1402 or ECP_2258 or ECP_0940 or ECP_0270 | -
Malate transport via diffusion (extracellular to periplasm) | L-Malate [extracellular space] <=> L-Malate [periplasm] | several | - | ECP_0270 or ECP_0940 or ECP_1402 or ECP_2258 | -
Nitrious oxide transport via diffusion (extracellular to periplasm) | Nitrous oxide [extracellular space] <=> Nitrous oxide [periplasm] | several | - | ECP_0270 or ECP_0940 or ECP_1402 or ECP_2258 | -
Nicotinic acid transport via diffusion (extracellular to periplasm) | Nicotinate [extracellular space] <=> Nicotinate [periplasm] | several | - | ECP_0270 or ECP_0940 or ECP_1402 or ECP_2258 | -
S-methyl-L-methionine transport via diffusion (extracellular to periplasm) | S-Methyl-L-methionine [extracellular space] <=> S-Methyl-L-methionine [periplasm] | several | - | ECP_0270 or ECP_0940 or ECP_1402 or ECP_2258 | -
Mannitol transport via diffusion (extracellular to periplasm) | D-Mannitol [extracellular space] <=> D-Mannitol [periplasm] | several | - | ECP_0270 or ECP_0940 or ECP_1402 or ECP_2258 | -
Manganese (Mn+2) transport via diffusion (extracellular to periplasm) | Manganese [extracellular space] <=> Manganese [periplasm] | several | - | ECP_0270 or ECP_0940 or ECP_1402 or ECP_2258 | -
Sodium transport via diffusion (extracellular to periplasm) | Sodium [extracellular space] <=> Sodium [periplasm] | several | - | ECP_0270 or ECP_0940 or ECP_1402 or ECP_2258 | -
Molybdate transport via diffusion (extracellular to periplasm) | Molybdate [extracellular space] <=> Molybdate [periplasm] | several | - | ECP_0270 or ECP_0940 or ECP_1402 or ECP_2258 | -
Ammonia transport via diffusion (extracellular to periplasm) | Ammonium [extracellular space] <=> Ammonium [periplasm] | several | - | ECP_0270 or ECP_0940 or ECP_1402 or ECP_2258 | -
Methanesulfonate transport via diffusion (extracellular to periplasm) | Methanesulfonate [extracellular space] <=> Methanesulfonate [periplasm] | several | - | ECP_0270 or ECP_0940 or ECP_1402 or ECP_2258 | -
Nickel transport via diffusion (extracellular to periplasm) | Nickel [extracellular space] <=> Nickel [periplasm] | several | - | ECP_0270 or ECP_0940 or ECP_1402 or ECP_2258 | -
NMN transport via diffusion (extracellular to periplasm) | NMN [extracellular space] <=> NMN [periplasm] | several | - | ECP_0270 or ECP_0940 or ECP_1402 or ECP_2258 | -
Nitrite transport via diffusion (extracellular to periplasm) | Nitrite [extracellular space] <=> Nitrite [periplasm] | several | - | ECP_0270 or ECP_0940 or ECP_1402 or ECP_2258 | -
Nitrate transport via diffusion (extracellular to periplasm) | Nitrate [extracellular space] <=> Nitrate [periplasm] | several | - | ECP_1402 or ECP_0270 or ECP_0940 or ECP_2258 | -
Nitric oxide transport via diffusion (extracellular to periplasm) | Nitric oxide [extracellular space] <=> Nitric oxide [periplasm] | several | - | ECP_0270 or ECP_0940 or ECP_1402 or ECP_2258 | -
Superoxide anion transport via diffusion (extracellular to periplasm) | Superoxide anion [extracellular space] <=> Superoxide anion [periplasm] | several | - | ECP_1402 or ECP_2258 or ECP_0270 or ECP_0940 | -
Oxygen transport via diffusion (extracellular to periplasm) | O2 [extracellular space] <=> O2 [periplasm] | several | - | ECP_0270 or ECP_0940 or ECP_1402 or ECP_2258 | -
Octanoate transport via diffusion (extracellular to periplasm) | Octanoate (n-C8:0) [extracellular space] <=> Octanoate (n-C8:0) [periplasm] | several | - | ECP_0270 or ECP_0940 or ECP_1402 or ECP_2258 | -
Ornithine transport via diffusion (extracellular to periplasm) | Ornithine [extracellular space] <=> Ornithine [periplasm] | several | - | ECP_0270 or ECP_0940 or ECP_1402 or ECP_2258 | -
Melibiose transport via diffusion (extracellular to periplasm) | Melibiose [extracellular space] <=> Melibiose [periplasm] | several | - | ECP_0270 or ECP_0940 or ECP_1402 or ECP_2258 | -
Orotate transport via diffusion (extracellular to periplasm) | Orotate [extracellular space] <=> Orotate [periplasm] | several | - | ECP_2258 or ECP_1402 or ECP_0940 or ECP_0270 | -
Methanol transport via diffusion (extracellular to periplasm) | Methanol [extracellular space] <=> Methanol [periplasm] | several | - | ECP_1402 or ECP_0940 or ECP_2258 or ECP_0270 | -
Phenethylacetaldehyde transport via diffusion (extracellular to periplasm) | Phenylacetaldehyde [extracellular space] <=> Phenylacetaldehyde [periplasm] | several | - | ECP_0270 or ECP_0940 or ECP_1402 or ECP_2258 | -
D-methionine transport via diffusion (extracellular to periplasm) | D-Methionine [extracellular space] <=> D-Methionine [periplasm] | several | - | ECP_0270 or ECP_0940 or ECP_1402 or ECP_2258 | -
L-phenylalanine transport via diffusion (extracellular to periplasm) | L-Phenylalanine [extracellular space] <=> L-Phenylalanine [periplasm] | several | - | ECP_0270 or ECP_0940 or ECP_1402 or ECP_2258 | -
Phenethylamine transport via diffusion (extracellular to periplasm) | Phenethylamine [extracellular space] <=> Phenethylamine [periplasm] | several | - | ECP_0270 or ECP_0940 or ECP_1402 or ECP_2258 | -
Phosphate transport via diffusion (extracellular to periplasm) | Phosphate [extracellular space] <=> Phosphate [periplasm] | several | - | ECP_0270 or ECP_0940 or ECP_1402 or ECP_2258 | -
L-methionine S-oxide diffusion (extracellular) | L-Methionine Sulfoxide [extracellular space] <=> L-Methionine Sulfoxide [periplasm] | several | - | ECP_0270 or ECP_0940 or ECP_1402 or ECP_2258 | -
L-methionine R-oxide diffusion (extracellular) | L-methionine-R-sulfoxide [extracellular space] <=> L-methionine-R-sulfoxide [periplasm] | several | - | ECP_0270 or ECP_0940 or ECP_1402 or ECP_2258 | -
L-Prolinylglycine transport via diffusion (extracellular to periplasm) | L-Prolinylglycine [extracellular space] <=> L-Prolinylglycine [periplasm] | several | - | ECP_0270 or ECP_0940 or ECP_1402 or ECP_2258 | -
L-methionine transport via diffusion (extracellular to periplasm) | L-Methionine [extracellular space] <=> L-Methionine [periplasm] | several | - | ECP_0270 or ECP_0940 or ECP_1402 or ECP_2258 | -
L-proline transport via diffusion (extracellular to periplasm) | L-Proline [extracellular space] <=> L-Proline [periplasm] | several | - | ECP_1402 or ECP_2258 or ECP_0270 or ECP_0940 | -
Psicoselysine transporter via diffusion (extracellular) | Psicoselysine [extracellular space] <=> Psicoselysine [periplasm] | several | - | ECP_2258 or ECP_1402 or ECP_0270 or ECP_0940 | -
Magnesium (Mg+2) transport via diffusion (extracellular to periplasm) | Magnesium [extracellular space] <=> Magnesium [periplasm] | several | - | ECP_0270 or ECP_0940 or ECP_1402 or ECP_2258 | -
Pantothenate transport via diffusion (extracellular to periplasm) | (R)-Pantothenate [extracellular space] <=> (R)-Pantothenate [periplasm] | several | - | ECP_0270 or ECP_0940 or ECP_1402 or ECP_2258 | -
Phospho-L-serine transport via diffusion (extracellular to periplasm) | O-Phospho-L-serine [extracellular space] <=> O-Phospho-L-serine [periplasm] | several | - | ECP_0270 or ECP_0940 or ECP_1402 or ECP_2258 | -
Pyruvate transport via diffusion (extracellular to periplasm) | Pyruvate [extracellular space] <=> Pyruvate [periplasm] | several | - | ECP_0270 or ECP_0940 or ECP_1402 or ECP_2258 | -
Propanal transport via diffusion (extracellular to periplasm) | Propanal [extracellular space] <=> Propanal [periplasm] | several | - | ECP_0270 or ECP_0940 or ECP_1402 or ECP_2258 | -
Propionate transport via diffusion | Propionate (n-C3:0) [extracellular space] <=> Propionate (n-C3:0) [periplasm] | several | - | ECP_1402 or ECP_0940 or ECP_2258 or ECP_0270 | -
Putrescine transport via diffusion (extracellular to periplasm) | Putrescine [extracellular space] <=> Putrescine [periplasm] | several | - | ECP_0270 or ECP_0940 or ECP_1402 or ECP_2258 | -
Quinate transport via diffusion (extracellular to periplasm) | Quinate [extracellular space] <=> Quinate [periplasm] | several | - | ECP_2258 or ECP_1402 or ECP_0270 or ECP_0940 | -
3-phenylpropionate transport via diffusion (extracellular to periplasm) | Phenylpropanoate [extracellular space] <=> Phenylpropanoate [periplasm] | several | - | ECP_0270 or ECP_0940 or ECP_1402 or ECP_2258 | -
Pyridoxamine transport via diffusion (extracellular) | Pyridoxamine [extracellular space] <=> Pyridoxamine [periplasm] | several | - | ECP_2258 or ECP_0940 or ECP_1402 or ECP_0270 | -
Phosphonate transport via diffusion (extracellular to periplasm) | Phosphonate [extracellular space] <=> Phosphonate [periplasm] | several | - | ECP_0270 or ECP_0940 or ECP_1402 or ECP_2258 | -
Pyridoxine transport via diffusion (extracellular) | Pyridoxine [extracellular space] <=> Pyridoxine [periplasm] | several | - | ECP_2258 or ECP_0940 or ECP_1402 or ECP_0270 | -
Pyridoxal transport via diffusion (extracellular) | Pyridoxal [extracellular space] <=> Pyridoxal [periplasm] | several | - | ECP_2258 or ECP_0940 or ECP_1402 or ECP_0270 | -
Sulfite transport via diffusion (extracellular to periplasm) | Sulfite [extracellular space] <=> Sulfite [periplasm] | several | - | ECP_0270 or ECP_0940 or ECP_1402 or ECP_2258 | -
Sulfate transport via diffusion (extracellular to periplasm) | Sulfate [extracellular space] <=> Sulfate [periplasm] | several | - | ECP_0270 or ECP_0940 or ECP_1402 or ECP_2258 | -
D-sorbitol transport via diffusion (extracellular to periplasm) | D-Sorbitol [extracellular space] <=> D-Sorbitol [periplasm] | several | - | ECP_0270 or ECP_0940 or ECP_1402 or ECP_2258 | -
Spermidine transport via diffusion (extracellular to periplasm) | Spermidine [extracellular space] <=> Spermidine [periplasm] | several | - | ECP_0270 or ECP_0940 or ECP_1402 or ECP_2258 | -
Ribose 5-phosphate transport via diffusion (extracellular to periplasm) | Alpha-D-Ribose 5-phosphate [extracellular space] <=> Alpha-D-Ribose 5-phosphate [periplasm] | several | - | ECP_0270 or ECP_0940 or ECP_1402 or ECP_2258 | -
Selenate transport via diffusion (extracellular to periplasm) | Selenate [extracellular space] <=> Selenate [periplasm] | several | - | ECP_1402 or ECP_0940 or ECP_2258 or ECP_0270 | -
Succinate transport via diffusion (extracellular to periplasm) | Succinate [extracellular space] <=> Succinate [periplasm] | several | - | ECP_0270 or ECP_0940 or ECP_1402 or ECP_2258 | -
L-serine transport via diffusion (extracellular to periplasm) | L-Serine [extracellular space] <=> L-Serine [periplasm] | several | - | ECP_0270 or ECP_0940 or ECP_1402 or ECP_2258 | -
Sucrose transport transport via diffusion (extracellular to periplasm) | Sucrose [extracellular space] <=> Sucrose [periplasm] | several | - | ECP_0270 or ECP_0940 or ECP_1402 or ECP_2258 | -
Sulfoaceate transport via diffusion (extracellular to periplasm) | Sulfoacetate [extracellular space] <=> Sulfoacetate [periplasm] | several | - | ECP_1402 or ECP_2258 or ECP_0270 or ECP_0940 | -
D-tartrate transport via diffusion (extracellular to periplasm) | D-tartrate [extracellular space] <=> D-tartrate [periplasm] | several | - | ECP_1402 or ECP_2258 or ECP_0270 or ECP_0940 | -
Shikimate transport via diffusion (extracellular to periplasm) | Shikimate [extracellular space] <=> Shikimate [periplasm] | several | - | ECP_0270 or ECP_0940 or ECP_1402 or ECP_2258 | -
Selenite transport via diffusion (extracellular to periplasm) | Selenite [extracellular space] <=> Selenite [periplasm] | several | - | ECP_1402 or ECP_0940 or ECP_2258 or ECP_0270 | -
Tartrate transport via diffusion (extracellular to periplasm) | L-tartrate [extracellular space] <=> L-tartrate [periplasm] | several | - | ECP_0270 or ECP_0940 or ECP_1402 or ECP_2258 | -
Taurine transport via diffusion (extracellular to periplasm) | Taurine [extracellular space] <=> Taurine [periplasm] | several | - | ECP_0270 or ECP_0940 or ECP_1402 or ECP_2258 | -
SO2 transport via diffusion (extracellular to periplasm) | Sulfur dioxide [extracellular space] <=> Sulfur dioxide [periplasm] | several | - | ECP_0270 or ECP_0940 or ECP_1402 or ECP_2258 | -
Thiocyanate transport via diffusion (extracellular to periplasm) | Thiocyanate [extracellular space] <=> Thiocyanate [periplasm] | several | - | ECP_0270 or ECP_0940 or ECP_1402 or ECP_2258 | -
Thymidine transport via diffusion (extracellular to periplasm) | Thymidine [extracellular space] <=> Thymidine [periplasm] | several | - | ECP_0270 or ECP_0940 or ECP_1402 or ECP_2258 | -
Thiamine transport via diffusion (extracellular to periplasm) | Thiamin [extracellular space] <=> Thiamin [periplasm] | several | - | ECP_0270 or ECP_0940 or ECP_1402 or ECP_2258 | -
L-tryptophan transport via diffusion (extracellular to periplasm) | L-Tryptophan [extracellular space] <=> L-Tryptophan [periplasm] | several | - | ECP_0270 or ECP_0940 or ECP_1402 or ECP_2258 | -
Thiosulfate transport via diffusion (extracellular to periplasm) | Thiosulfate [extracellular space] <=> Thiosulfate [periplasm] | several | - | ECP_0270 or ECP_0940 or ECP_1402 or ECP_2258 | -
Ribose transport via diffusion (extracellular to periplasm) | D-Ribose [extracellular space] <=> D-Ribose [periplasm] | several | - | ECP_0270 or ECP_0940 or ECP_1402 or ECP_2258 | -
Tetracycline transport via diffusion (extracellular to periplasm) | Tetracycline [extracellular space] <=> Tetracycline [periplasm] | several | - | ECP_1402 or ECP_2258 or ECP_0940 or ECP_0270 | -
Phospho-L-threonine transport via diffusion (extracellular to periplasm) | L-Threonine O-3-phosphate [extracellular space] <=> L-Threonine O-3-phosphate [periplasm] | several | - | ECP_0270 or ECP_0940 or ECP_1402 or ECP_2258 | -
Tungstate transport via diffusion (extracellular to periplasm) | Tungstate [extracellular space] <=> Tungstate [periplasm] | several | - | ECP_2258 or ECP_1402 or ECP_0270 or ECP_0940 | -
Tyramine transport via diffusion (extracellular to periplasm) | Tyramine [extracellular space] <=> Tyramine [periplasm] | several | - | ECP_0270 or ECP_0940 or ECP_1402 or ECP_2258 | -
L-threonine transport via diffusion (extracellular to periplasm) | L-Threonine [extracellular space] <=> L-Threonine [periplasm] | several | - | ECP_0270 or ECP_0940 or ECP_1402 or ECP_2258 | -
Phopho-L-tyrosine transport via diffusion (extracellular to periplasm) | Phosphotyrosine [extracellular space] <=> Phosphotyrosine [periplasm] | several | - | ECP_2258 or ECP_0270 or ECP_0940 or ECP_1402 | -
L-rhamnose transport via diffusion (extracellular to periplasm) | L-Rhamnose [extracellular space] <=> L-Rhamnose [periplasm] | several | - | ECP_2258 or ECP_0270 or ECP_0940 or ECP_1402 | -
L-tyrosine transport via diffusion (extracellular to periplasm) | L-Tyrosine [extracellular space] <=> L-Tyrosine [periplasm] | several | - | ECP_0270 or ECP_0940 or ECP_1402 or ECP_2258 | -
Thymine transport via diffusion (extracellular to periplasm) | Thymine [extracellular space] <=> Thymine [periplasm] | several | - | ECP_0940 or ECP_1402 or ECP_2258 or ECP_0270 | -
Trimethylamine N-oxide transport via diffusion (extracellular to periplasm) | Trimethylamine N-oxide [extracellular space] <=> Trimethylamine N-oxide [periplasm] | several | - | ECP_0270 or ECP_0940 or ECP_1402 or ECP_2258 | -
Trimethylamine transport via diffusion (extracellular to periplasm) | Trimethylamine [extracellular space] <=> Trimethylamine [periplasm] | several | - | ECP_0270 or ECP_0940 or ECP_1402 or ECP_2258 | -
UDP-N-acetyl-D-glucosamine transport via diffusion (extracellular to periplasm) | UDP-N-acetyl-D-glucosamine [extracellular space] <=> UDP-N-acetyl-D-glucosamine [periplasm] | several | - | ECP_0270 or ECP_0940 or ECP_1402 or ECP_2258 | -
Trehalose transport via diffusion (extracellular to periplasm) | Trehalose [extracellular space] <=> Trehalose [periplasm] | several | - | ECP_0270 or ECP_0940 or ECP_1402 or ECP_2258 | -
UDP-N-acetyl-D-galactosamine transport via diffusion (extracellular to periplasm) | UDP-N-acetyl-D-galactosamine [extracellular space] <=> UDP-N-acetyl-D-galactosamine [periplasm] | several | - | ECP_0270 or ECP_0940 or ECP_1402 or ECP_2258 | -
UDPgalactose transport via diffusion (extracellular to periplasm) | UDPgalactose [extracellular space] <=> UDPgalactose [periplasm] | several | - | ECP_0270 or ECP_0940 or ECP_1402 or ECP_2258 | -
UDP-D-glucuronate transport via diffusion (extracellular to periplasm) | UDP-D-glucuronate [extracellular space] <=> UDP-D-glucuronate [periplasm] | several | - | ECP_0270 or ECP_0940 or ECP_1402 or ECP_2258 | -
UMP transport via diffusion (extracellular to periplasm) | UMP [extracellular space] <=> UMP [periplasm] | several | - | ECP_0940 or ECP_1402 or ECP_2258 or ECP_0270 | -
UDPglucose transport via diffusion (extracellular to periplasm) | UDPglucose [extracellular space] <=> UDPglucose [periplasm] | several | - | ECP_0270 or ECP_0940 or ECP_1402 or ECP_2258 | -
Uracil transport via diffusion (extracellular to periplasm) | Uracil [extracellular space] <=> Uracil [periplasm] | several | - | ECP_0270 or ECP_0940 or ECP_1402 or ECP_2258 | -
Urea transport via diffusion (extracellular to periplasm) | Urea [extracellular space] <=> Urea [periplasm] | several | - | ECP_0270 or ECP_0940 or ECP_1402 or ECP_2258 | -
L-valine transport via diffusion (extracellular to periplasm) | L-Valine [extracellular space] <=> L-Valine [periplasm] | several | - | ECP_0270 or ECP_0940 or ECP_1402 or ECP_2258 | -
Xanthine transport via diffusion (extracellular to periplasm) | Xanthine [extracellular space] <=> Xanthine [periplasm] | several | - | ECP_0270 or ECP_0940 or ECP_1402 or ECP_2258 | -
XMP transport via diffusion (extracellular to periplasm) | Xanthosine 5'-phosphate [extracellular space] <=> Xanthosine 5'-phosphate [periplasm] | several | - | ECP_0270 or ECP_0940 or ECP_1402 or ECP_2258 | -
Xanthosine transport via diffusion (extracellular to periplasm) | Xanthosine [extracellular space] <=> Xanthosine [periplasm] | several | - | ECP_0270 or ECP_0940 or ECP_1402 or ECP_2258 | -
L-xylulose transport via diffusion (extracellular to periplasm) | L-Xylulose [extracellular space] <=> L-Xylulose [periplasm] | several | - | ECP_0270 or ECP_0940 or ECP_1402 or ECP_2258 | -
D-xylose transport via diffusion (extracellular to periplasm) | D-Xylose [extracellular space] <=> D-Xylose [periplasm] | several | - | ECP_0270 or ECP_0940 or ECP_1402 or ECP_2258 | -
Zinc (Zn+2) transport via diffusion (extracellular to periplasm) | Zinc [extracellular space] <=> Zinc [periplasm] | several | - | ECP_0270 or ECP_0940 or ECP_1402 or ECP_2258 | -
D-arabinose transport via diffusion (extracellular to periplasm) | D Arabinose [extracellular space] <=> D Arabinose [periplasm] | several | - | ECP_0270 or ECP_0940 or ECP_1402 or ECP_2258 | -

Subsystem: Transport, Outer Membrane Porin